ModelSEED biochemistry: compounds

Zapoterin (cpd05693): formula C26H30O8, charge 0, mass 470.0; SMILES CC1(C)OC(=O)C=C[C@]2(C)[C@H]3[C@@H](O)C[C@@]4(C)[C@H](c5ccoc5)OC(=O)[C@H]5O[C@]54[C@]3(C)C(=O)C[C@@H]12; InChIKey OZGKITZRRFNYRV-CHALWBKJSA-N; KEGG C08788
Bryodulcosigenin (cpd05694): formula C30H50O4, charge 0, mass 474.0; SMILES C[C@H](CCC(O)C(C)(C)O)[C@H]1CC[C@@]2(C)[C@@H]3CC=C4[C@@H](CC[C@H](O)C4(C)C)[C@]3(C)C(=O)C[C@]12C; InChIKey FPMQKXQOBKDVHF-ZGUWQJCPSA-N; KEGG C08789
Carnosifloside I (cpd05695): formula C42H68O13, charge 0, mass 780.0; SMILES C/C(=C\CC[C@@H](C)[C@H]1CC[C@@]2(C)[C@@H]3CC=C4[C@@H](CC[C@H](O)C4(C)C)[C@]3(C)C(=O)C[C@]12C)CO[C@@H]1O[C@H](CO[C@@H]2O[C@H](CO)[C@@H](O)[C@H](O)[C@H]2O)[C@@H](O)[C@H](O)[C@H]1O; InChIKey FHOKVOIILRHONR-NOLKYRRZSA-N; KEGG C08790
Carnosifloside III (cpd05696): formula C48H78O18, charge 0, mass 942.0; SMILES C/C(=C\CC[C@@H](C)[C@H]1CC[C@@]2(C)[C@@H]3CC=C4[C@@H](CC[C@H](O[C@@H]5O[C@H](CO)[C@@H](O)[C@H](O)[C@H]5O)C4(C)C)[C@]3(C)C(=O)C[C@]12C)CO[C@@H]1O[C@H](CO[C@@H]2O[C@H](CO)[C@@H](O)[C@H](O)[C@H]2O)[C@@H](O)[C@H](O)[C@H]1O; InChIKey UHWXBWBOPABGIG-XRSBSPCNSA-N; KEGG C08791
Carnosifloside VI (cpd05697): formula C48H80O18, charge 0, mass 944.0; SMILES C/C(=C\CC[C@@H](C)[C@H]1CC[C@@]2(C)[C@@H]3CC=C4[C@@H](CC[C@H](O[C@@H]5O[C@H](CO)[C@@H](O)[C@H](O)[C@H]5O)C4(C)C)[C@]3(C)[C@H](O)C[C@]12C)CO[C@@H]1O[C@H](CO[C@@H]2O[C@H](CO)[C@@H](O)[C@H](O)[C@H]2O)[C@@H](O)[C@H](O)[C@H]1O; InChIKey WWDDJYHDZQBKBW-POHRRBMFSA-N; KEGG C08792
Cucurbitacin A (cpd05698): formula C32H46O9, charge 0, mass 574.0; SMILES CC(=O)OC(C)(C)/C=C/C(=O)C(C)(O)C1[C@H](O)C[C@@]2(C)C3CC=C4[C@@H](C[C@H](O)C(=O)C4(C)C)[C@]3(CO)C(=O)C[C@]12C; InChIKey IHTCCHVMPGDDSL-DIXZUHKISA-N; KEGG C08793; MetaCyc CPD-5201
Cucurbitacin C (cpd05700): formula C32H48O8, charge 0, mass 560.0; SMILES CC(=O)OC(C)(C)/C=C/C(=O)C(C)(O)[C@H]1[C@H](O)C[C@@]2(C)[C@@H]3CC=C4[C@@H](CC[C@H](O)C4(C)C)[C@]3(CO)C(=O)C[C@]12C; InChIKey DGIGXLXLGBAJJN-TUOUHCSQSA-N; KEGG C08795
Cucurbitacin D (cpd05701): formula C30H44O7, charge 0, mass 516.0; SMILES CC(C)(O)/C=C/C(=O)C(C)(O)[C@H]1[C@H](O)C[C@@]2(C)[C@@H]3CC=C4[C@@H](C[C@H](O)C(=O)C4(C)C)[C@]3(C)C(=O)C[C@]12C; InChIKey SRPHMISUTWFFKJ-QJNWWGCFSA-N; KEGG C08796
Cucurbitacin E (cpd05702): formula C32H44O8, charge 0, mass 555.0; SMILES CC(=O)OC(C)(C)/C=C/C(=O)C(C)(O)C1[C@H](O)C[C@@]2(C)C3CC=C4C(CC(=O)C(=O)C4(C)C)[C@]3(C)C(=O)C[C@]12C; InChIKey QYLAUCISEMEEQC-GPIPDBLZSA-N; KEGG C08797; MetaCyc CPD-5203; reaction: Squalene 2,3-oxide => Cucurbitacin E (rxn11889)
Cucurbitacin F (cpd05703): formula C30H44O7, charge 0, mass 518.0; SMILES CC(C)(O)/C=C/C(=O)C(C)(O)[C@H]1[C@H](O)C[C@@]2(C)[C@@H]3CC=C4[C@@H](CC(=O)[C@@H](O)C4(C)C)[C@]3(C)C(=O)C[C@]12C; InChIKey ALPSEMFPAVSKJO-DJMAWCNKSA-N; KEGG C08798; MetaCyc CPD-5302
Cucurbitacin H (cpd05704): formula C30H46O8, charge 0, mass 534.0; SMILES CC1(C)C(=O)[C@@H](O)C[C@@H]2C1=CC[C@@H]1[C@@]2(C)C(=O)C[C@]2(C)[C@@H](C(C)(O)C(=O)CC(O)C(C)(C)O)[C@H](O)C[C@@]12C; InChIKey ABNDMUIXCBUBLO-REQJDAJISA-N; KEGG C08799
Cucurbitacin I (cpd05705): formula C30H42O7, charge 0, mass 513.0; SMILES CC(C)(O)/C=C/C(=O)C(C)(O)[C@H]1[C@H](O)C[C@@]2(C)[C@@H]3CC=C4[C@@H](C=C(O)C(=O)C4(C)C)[C@]3(C)C(=O)C[C@]12C; InChIKey NISPVUDLMHQFRQ-MKIKIEMVSA-N; KEGG C08800; MetaCyc CPD-5303
Cucurbitacin J (cpd05706): formula C30H44O8, charge 0, mass 531.0; SMILES CC1(C)C(=O)C(O)=C[C@@H]2C1=CC[C@@H]1[C@@]2(C)C(=O)C[C@]2(C)[C@@H](C(C)(O)C(=O)CC(O)C(C)(C)O)[C@H](O)C[C@@]12C; InChIKey FBGLZDYMEULGSX-IDZQOQCMSA-N; KEGG C08801
Cucurbitacin L (cpd05707): formula C30H44O7, charge 0, mass 515.0; SMILES CC(C)(O)CCC(=O)C(C)(O)[C@H]1[C@H](O)C[C@@]2(C)[C@@H]3CC=C4[C@@H](CC(=O)C(=O)C4(C)C)[C@]3(C)C(=O)C[C@]12C; InChIKey NOSSPAGMAQEWRJ-ILFSFOJUSA-N; KEGG C08802
Cucurbitacin O (cpd05708): formula C30H46O7, charge 0, mass 518.0; SMILES CC(C)(O)/C=C/C(=O)C(C)(O)[C@H]1[C@H](O)C[C@@]2(C)[C@@H]3CC=C4[C@@H](C[C@@H](O)[C@@H](O)C4(C)C)[C@]3(C)C(=O)C[C@]12C; InChIKey AOHIGMQGPFTKQX-SSGGGWRTSA-N; KEGG C08803
Cucurbitacin P (cpd05709): formula C30H48O7, charge 0, mass 520.0; SMILES CC(C)(O)CCC(=O)C(C)(O)[C@H]1[C@H](O)C[C@@]2(C)[C@@H]3CC=C4[C@@H](C[C@@H](O)[C@@H](O)C4(C)C)[C@]3(C)C(=O)C[C@]12C; InChIKey VVBWBGOEAVGFTN-SYJGCRHZSA-N; KEGG C08804
Cucurbitacin Q (cpd05710): formula C32H48O8, charge 0, mass 560.0; SMILES CC(=O)OC(C)(C)/C=C/C(=O)C(C)(O)[C@H]1[C@H](O)C[C@@]2(C)[C@@H]3CC=C4[C@@H](C[C@@H](O)[C@@H](O)C4(C)C)[C@]3(C)C(=O)C[C@]12C; InChIKey LMJMTWXDWFWZHV-CWJYERATSA-N; KEGG C08805
Cucurbitacin S (cpd05711): formula C30H42O6, charge 0, mass 497.0; SMILES C[C@@H]1C(=O)C[C@@H](C(C)(C)O)O[C@@H]2C[C@@]3(C)[C@@H]4CC=C5[C@@H](CC(=O)C(=O)C5(C)C)[C@]4(C)C(=O)C[C@]3(C)[C@@H]12; InChIKey ASFPBPSTFRGIMJ-PQNVQGKDSA-N; KEGG C08806
11-Deoxocucurbitacin I (cpd05712): formula C30H44O6, charge 0, mass 499.0; SMILES CC(C)(O)/C=C/C(=O)C(C)(O)[C@H]1[C@H](O)C[C@@]2(C)[C@@H]3CC=C4[C@@H](C=C(O)C(=O)C4(C)C)[C@]3(C)CC[C@]12C; InChIKey PTCAIPUXGKZZBJ-CTYMYLBISA-N; KEGG C08807
Gratiogenin (cpd05713): formula C30H48O4, charge 0, mass 472.0; SMILES CC(C)(O)[C@@H]1CC[C@@](C)([C@H]2CC[C@@]3(C)[C@@H]4CC=C5[C@@H](CC[C@H](O)C5(C)C)[C@]4(C)C(=O)C[C@]23C)O1; InChIKey DJFUSGZOFOKWFY-HVNJZMCDSA-N; KEGG C08808
Spinoside A (cpd05714): formula C39H56O12, charge 0, mass 715.0; SMILES CC(=O)O[C@H]1[C@H](O[C@@H]2C[C@@]3(C)[C@@H]4CC=C5[C@@H](CC(=O)C(=O)C5(C)C)[C@]4(C)CC[C@]3(C)[C@H]2C(C)(O)C(=O)/C=C/C(C)(C)O)OC[C@H](OC(C)=O)[C@@H]1O; InChIKey DWIRGRHFCBVTLO-OCCINUARSA-N; KEGG C08809
Ajugalactone (cpd05715): formula C29H40O8, charge 0, mass 516.0; SMILES CCC1=C(C)C(=O)O[C@@H](C(C)(O)[C@H]2CC[C@@]3(O)C4=CC(=O)[C@@H]5C[C@@H](O)[C@@H](O)C[C@]5(C)[C@H]4CC(=O)[C@]23C)C1; InChIKey LLPOMLNTBDOEOC-LYUHEGIFSA-N; KEGG C08810
Ajugasterone C (cpd05716): formula C27H44O7, charge 0, mass 480.0; SMILES CC(C)CC[C@@H](O)C(C)(O)[C@H]1CC[C@@]2(O)C3=CC(=O)[C@@H]4C[C@@H](O)[C@@H](O)C[C@]4(C)[C@H]3[C@H](O)C[C@]12C; InChIKey LQGNCUXDDPRDJH-UKTRSHMFSA-N; KEGG C08811
Cyasterone (cpd05720): formula C29H44O8, charge 0, mass 520.0; SMILES C[C@@H]1C(=O)O[C@H](C)[C@H]1C[C@@H](O)C(C)(O)[C@H]1CC[C@@]2(O)C3=CC(=O)[C@@H]4C[C@@H](O)[C@@H](O)C[C@]4(C)[C@H]3CC[C@]12C; InChIKey NEFYSBQJYCICOG-YSEUJXISSA-N; KEGG C08816
Inokosterone (cpd05722): formula C27H44O7, charge 0, mass 480.0; SMILES C[C@@H](CO)CC[C@@H](O)C(C)(O)[C@H]1CC[C@@]2(O)C3=CC(=O)[C@@H]4C[C@@H](O)[C@@H](O)C[C@]4(C)[C@H]3CC[C@]12C; InChIKey JQNVCUBPURTQPQ-GYVHUXHASA-N; KEGG C08819
Lichesterol (cpd05724): formula C28H44O, charge 0, mass 396.0; SMILES CC(C)[C@@H](C)/C=C/[C@@H](C)[C@H]1CC[C@H]2C3=C(CC[C@]12C)[C@@]1(C)CC[C@H](O)CC1=CC3; InChIKey VILFZDAFELACSG-CMNOFMQQSA-N; KEGG C08823
Makisterone B (cpd05726): formula C28H46O7, charge 0, mass 494.0; SMILES CC(CO)[C@H](C)C[C@@H](O)C(C)(O)[C@H]1CC[C@@]2(O)C3=CC(=O)[C@@H]4C[C@@H](O)[C@@H](O)C[C@]4(C)[C@H]3CC[C@]12C; InChIKey ZJISPMMPECVLMY-CSUDGKPCSA-N; KEGG C08829
Miroestrol (cpd05728): formula C20H22O6, charge 0, mass 358.0; SMILES CC1(C)[C@H]2C(=COc3cc(O)ccc32)[C@]2(O)C(=O)C[C@@]3(O)C[C@H]1[C@H]2[C@H]3O; InChIKey RJKLDOLOCIQYFS-WZNKSHDTSA-N; KEGG C08831
Podecdysone B (cpd05729): formula C27H42O6, charge 0, mass 462.0; SMILES CC(C)(O)CC[C@@H](O)C(C)(O)[C@H]1CC=C2C3=C(CC[C@@]21C)[C@@]1(C)C[C@H](O)[C@H](O)C[C@H]1C(=O)C3; InChIKey AEFMTBQZWMUASH-IILZZRPCSA-N; KEGG C08832
Pollinastanol (cpd05730): formula C28H48O, charge 0, mass 400.0; SMILES CC(C)CCC[C@@H](C)[C@H]1CC[C@@]2(C)[C@@H]3CC[C@H]4C[C@@H](O)CC[C@@]45C[C@@]35CC[C@]12C; InChIKey HXQRIQXPGMPSRW-WVVGHYSUSA-N; KEGG C08833
Polypodine B (cpd05731): formula C27H44O8, charge 0, mass 496.0; SMILES CC(C)(O)CC[C@@H](O)C(C)(O)[C@H]1CC[C@@]2(O)C3=CC(=O)[C@]4(O)C[C@@H](O)[C@@H](O)C[C@]4(C)[C@H]3CC[C@]12C; InChIKey GMFLGNRCCFYOKL-ACCCYTKYSA-N; KEGG C08834
Ponasterone A (cpd05732): formula C27H44O6, charge 0, mass 464.0; SMILES CC(C)CC[C@@H](O)C(C)(O)[C@H]1CC[C@@]2(O)C3=CC(=O)[C@@H]4C[C@@H](O)[C@@H](O)C[C@]4(C)[C@H]3CC[C@]12C; InChIKey PJYYBCXMCWDUAZ-JJJZTNILSA-N; synonyms 2,3,14,20,22-pentahydroxycholest-7-en-6-one; 25-deoxycedysterone; KEGG C08835; MetaCyc CPD-15707
Poriferasterol (cpd05733): formula C29H48O, charge 0, mass 412.0; SMILES CC[C@@H](/C=C/[C@@H](C)[C@H]1CC[C@H]2[C@@H]3CC=C4C[C@@H](O)CC[C@]4(C)[C@H]3CC[C@]12C)C(C)C; InChIKey HCXVJBMSMIARIN-KEJCWXRGSA-N; synonyms (3beta,22E,24R)-Stigmasta-5,22-dien-3-ol; KEGG C08836; MetaCyc CPD-24179; reaction: Poriferasterol + Donor-H2 <=> gamma-Sitosterol + Acceptor (rxn59837)
Poststerone (cpd05734): formula C21H30O5, charge 0, mass 362.0; SMILES CC(=O)[C@H]1CC[C@@]2(O)C3=CC(=O)[C@@H]4C[C@@H](O)[C@@H](O)C[C@]4(C)[C@H]3CC[C@]12C; InChIKey VNLQNGYIXVTQRR-NQPIQAHSSA-N; KEGG C08837
Pterosterone (cpd05735): formula C27H44O7, charge 0, mass 480.0; SMILES CC(C)[C@@H](O)C[C@@H](O)C(C)(O)[C@H]1CC[C@@]2(O)C3=CC(=O)[C@@H]4C[C@@H](O)[C@@H](O)C[C@]4(C)[C@H]3CC[C@]12C; InChIKey UMMBJCYNGLCGEF-OAUIFJKNSA-N; KEGG C08838
Schottenol (cpd05736): formula C29H50O, charge 0, mass 414.0; SMILES CC[C@H](CC[C@@H](C)[C@H]1CC[C@H]2C3=CC[C@H]4C[C@@H](O)CC[C@]4(C)[C@H]3CC[C@]12C)C(C)C; InChIKey YSKVBPGQYRAUQO-UZSYLJJSSA-N; synonyms 7-Stigmastenol; KEGG C08839
Spinasterol (cpd05737): formula C29H48O, charge 0, mass 412.0; SMILES CC[C@H](/C=C/[C@@H](C)[C@H]1CC[C@H]2C3=CC[C@H]4C[C@@H](O)CC[C@]4(C)[C@H]3CC[C@]12C)C(C)C; InChIKey JZVFJDZBLUFKCA-FXIAWGAOSA-N; synonyms alpha-Spinasterol; alpha-spinasterol; KEGG C08840; MetaCyc CPD-25303
Withaferin A (cpd05738): formula C28H38O6, charge 0, mass 470.0; SMILES CC1=C(CO)C(=O)O[C@@H]([C@@H](C)[C@H]2CC[C@H]3[C@@H]4C[C@H]5O[C@]56[C@@H](O)C=CC(=O)[C@]6(C)[C@H]4CC[C@]23C)C1; InChIKey DBRXOUCRJQVYJQ-CKNDUULBSA-N; synonyms 4beta,27-dihydroxy-1-oxo-5beta,6beta-epoxywitha-2,24-dienolide; ashwagandha; KEGG C08841; MetaCyc CPD-21540
Withanolide D (cpd05739): formula C28H38O6, charge 0, mass 470.0; SMILES CC1=C(C)C(=O)O[C@@H](C(C)(O)[C@H]2CC[C@H]3[C@@H]4C[C@H]5O[C@]56[C@@H](O)C=CC(=O)[C@]6(C)[C@H]4CC[C@]23C)C1; InChIKey SASUFNRGCZMRFD-JCUIILOWSA-N; KEGG C08842; MetaCyc CPD-24472
Adonitoxin (cpd05740): formula C29H42O10, charge 0, mass 550.0; SMILES C[C@@H]1O[C@@H](O[C@H]2CC[C@@]3(C=O)[C@H](CC[C@@H]4[C@@H]3CC[C@]3(C)[C@@H](C5=CC(=O)OC5)[C@@H](O)C[C@]43O)C2)[C@H](O)[C@H](O)[C@H]1O; InChIKey ARANEVHRNOGYRH-BBNLJEPRSA-N; synonyms Adonitoxigenin 3-O-alpha-L-rhamnoside; KEGG C08843
Moracin A (cpd05741): formula C16H14O5, charge 0, mass 286.0; SMILES COc1cc(OC)c2cc(-c3cc(O)cc(O)c3)oc2c1; InChIKey DCCBMAKQGXCAQH-UHFFFAOYSA-N; KEGG C08844
Adynerin (cpd05742): formula C30H44O7, charge 0, mass 516.0; SMILES CO[C@@H]1C[C@H](O[C@H]2CC[C@@]3(C)[C@H](CC[C@@]45O[C@@]46CC[C@H](C4=CC(=O)OC4)[C@@]6(C)CC[C@H]35)C2)O[C@H](C)[C@@H]1O; InChIKey BYZQVAOKDQTHHP-QFUJVLJYSA-N; synonyms Adynerigenin 3-O-beta-D-diginoside; KEGG C08845
Mulberrofuran A (cpd05743): formula C25H28O4, charge 0, mass 392.0; SMILES COc1cc(O)cc(-c2cc3ccc(O)cc3o2)c1C/C=C(\C)CCC=C(C)C; InChIKey MQYYTNPXQXSQGM-CAOOACKPSA-N; KEGG C08846
alpha-Antiarin (cpd05744): formula C29H42O11, charge 0, mass 566.0; SMILES C[C@H]1O[C@@H](O[C@H]2CC[C@]3(C=O)[C@H]4C[C@@H](O)[C@]5(C)[C@@H](C6=CC(=O)OC6)CC[C@]5(O)[C@@H]4CC[C@]3(O)C2)[C@H](O)[C@H](O)[C@H]1O; InChIKey MFIXZHBJWSBQJA-OZQKXHGLSA-N; synonyms Antiarigenin 3-O-beta-D-antiaroside; KEGG C08847
Antioside (cpd05745): formula C29H44O10, charge 0, mass 552.0; SMILES C[C@@H]1O[C@@H](O[C@H]2CC[C@]3(C)[C@H]4C[C@@H](O)[C@]5(C)[C@@H](C6=CC(=O)OC6)CC[C@]5(O)[C@@H]4CC[C@]3(O)C2)[C@H](O)[C@H](O)[C@H]1O; InChIKey VRDSLDHRGHMDAC-KDCJLTIJSA-N; synonyms Antiogenin 3-O-alpha-L-rhamnoside; KEGG C08848
Asclepin (cpd05746): formula C31H42O10, charge 0, mass 574.0; SMILES CC(=O)O[C@H]1C[C@@H](C)O[C@H]2O[C@@H]3C[C@@H]4CC[C@@H]5[C@H](CC[C@]6(C)[C@@H](C7=CC(=O)OC7)CC[C@]56O)[C@@]4(C=O)C[C@H]3O[C@]21O; InChIKey OXKMZIABKYHLAR-SVDYBJNLSA-N; KEGG C08849
Aspecioside (cpd05747): formula C29H42O10, charge 0, mass 550.0; SMILES C[C@H]1O[C@@H](O[C@H]2CC[C@@]3(C)[C@H](C2)C[C@@H]2O[C@]24[C@@H]3C[C@@H](O)[C@]2(C)[C@@H](C3=CC(=O)OC3)CC[C@@]24O)[C@H](O)[C@H](O)[C@@H]1O; InChIKey BEDAFJYDKDOALK-FHLCUQDTSA-N; KEGG C08850